UMP biosynthesis via salvage pathway in Citrobacter koseri (strain ATCC BAA-895 / CDC 4225-83 / SGSC4696)

Class: Pyrimidine metabolism

Sub-pathway: UMP from uracil
Step 1 of 1: Uracil phosphoribosyltransferase, gene upp (CKO_00293), UniProt A8AD93, EC 2.4.2.9
  UMP + diphosphate = 5-phospho-alpha-D-ribose 1-diphosphate + uracil [RHEA:13017]
  Cofactors: Mg(2+)
  Regulation: Allosterically activated by GTP.
  Function: Catalyzes the conversion of uracil and 5-phospho-alpha-D-ribose 1-diphosphate (PRPP) to UMP and diphosphate.
  Evidence for the pathway: by sequence model
